SHE4 (SGD:S000005561)
Organism: Saccharomyces cerevisiae S288C
Type: Gene Ontology causal activity model

Annotated activities:
- SHE4 acts in intracellular mRNA localization [mutant phenotype: PMID 11553699]
- SHE4 acts in actin cytoskeleton organization [author statement supported by traceable reference: PMID 10792032]
- SHE4 acts in mating type switching [mutant phenotype: PMID 8625407]
- SHE4 has myosin binding [direct assay: PMID 12725728]
Other statements:
- SHE4 (located in cytoplasm) [direct assay: PMID 8625407]